MIR23A (microRNA 23a)
Signalling relations curated in SPIKE. Organism: Homo sapiens.

Upstream: MYC inhibits (-) MIR23A by transcription regulation [Gao 2009, PMID 19219026]
Downstream: MIR23A inhibits (-) CXCL12. activity assay [Lewis 2003, PMID 14697198]
Downstream: MIR23A inhibits (-) GATD3. Northern blot [Kawasaki 2003, PMID 12808467]
Downstream: MIR23A inhibits (-) POU4F2 [Lewis 2003, PMID 14697198]
Downstream: MIR23A inhibits (-) GLS2 by mrna stability [Gao 2009, PMID 19219026]
Downstream: MIR23A inhibits (-) GLS by mrna stability [Gao 2009, PMID 19219026]